Organism: Homo sapiens

Complexes listed under this subunit:
- ZNT10 calcium-coupled manganese antiporter homodimer: [this subunit] x2 [ComplexPortal; PMID 14755292, 30755481, 26728129]

Subunit: SLC30A10